Text mining of the figure suggests these Homo sapiens genes: IL12A, IL12B, IL23A

Caption: (A) The classical pathway of IL-12 and IL-23 secretion. First, IL-12p40 is induced in dendritic cells by inflammatory signals (PAMPs and/or DAMPs). Depending on the nature of the insult (e.g. type of pathogen, site of injury etc.), subsequent signals from NK, T or NKT cells (IFNγ, CD40L etc.,) can synergize to induce the expression of p35 or p19 on these DCs. These collective signals lead to the intracellular assembly of IL-12 (p40 plus p35) or IL-23 (p40 plus p19) and the secretion of these covalently linked heterodimers. (B) The alternative pathway. The induction of gene expression in this pathway is mechanistically identical to the classical pathway i.e. p40 is rapidly induced in response to PAMPs or DAMPS. However, the free p40 monomer secreted in the extracellular milieu will pair and bind with various potential partners available locally leading to the generation of new heterodimeric cytokines extracellularly (p40 plus X, where X is any one of many binding partners). The versatility of p40 monomer binding to various partners can be due to the nature of tissue in which immune response is being generated - e.g. skin epithelial cells may potentially have different binding partners for p40 monomer than those of intestinal villi, capillary endothelium or Liver hepatocytes. In addition (not shown) the specific pathogen or injury to the stromal tissues may also result in the release of different binding partners, and thereby influence the particular binding partner available at any given time. This allows p40 to form complexes tailored to each local context - and then convey that information by binding to IL-12Rβ containing receptors on other immune cells downstream of DC activation.
Paper: Making many from few: IL-12p40 as a model for the combinatorial assembly of heterodimeric cytokines. Kaveh Abdi, et al. Cytokine. ;76(1):53-57. PMC4573263, F1
Pathway figure: The classical pathway of IL-12 and IL-23 secretion
